Reaction catalysed:
- keto-D-fructose + a ubiquinone = 5-dehydro-D-fructose + a ubiquinol
Rhea reactions: keto-D-fructose + a ubiquinone = 5-dehydro-D-fructose + a ubiquinol (RHEA:22304)
Cofactors recorded on its proteins: FAD (1)

Swiss-Prot proteins (1 in 1 organisms):
- Gluconobacter japonicus: fdhL (M1VMF7)

This is EC 1.1.5.14, fructose 5-dehydrogenase.
Other names: D-fructose dehydrogenase
Class: Oxidoreductases (EC 1.-.-.-) > Acting on the CH-OH group of donors (EC 1.1.-.-) > With a quinone or similar compound as acceptor (EC 1.1.5.-)
Comments:
- The enzyme, characterized from the bacterium Gluconobacter japonicus, is a heterotrimer composed of an FAD-containing large subunit, a small subunit, and a heme c-containing subunit, which is responsible for anchoring the complex to the cytoplasmic membrane and for transferring the electrons to ubiquinone.
- Formerly EC 1.1.99.11.
